Pathway figure: Retinoid transformations and enzymes of the classical and intraretinal visual cycles
Paper: Retinoids and Retinal Diseases. Philip D. Kiser, et al. Annu Rev Vis Sci. 2016 Oct;2:197-234. PMC5132409, F3
Automatic matches of the figure's words to Homo sapiens gene names (unchecked): RPE65, LRAT, RDH5, RPE, RDH8, RDH14

Caption: Retinoid transformations and enzymes of the classical and intraretinal visual cycles. (Left) The classical visual cycle involving enzymes located in the RPE and photoreceptor outer segments. This pathway supports both rod and cone cell function. (Right) Reactions comprising the putative intraretinal visual cycle that provides cones with a privileged source of 11-cis-RAL. This pathway is thought to involve enzymes located in Müller glia and cone photoreceptors. Candidate enzymes of the pathway are shown in blue and marked by asterisks to indicate that their physiological involvement in the pathway has not yet been established. Abbreviations: DES1, dihydroceramide desaturase 1; hv, light; LRAT, lecithin:retinol acyltransferase; MFAT, multifunctional O-acyltransferase; RAL, retinal; RDH, retinol dehydrogenase; RE, retinyl ester; ROL, retinol; RPE, retinal pigment epithelium.
